juglone 3-hydroxylase
EC 1.17.3.4
Class: Oxidoreductases > Acting on CH or CH2 groups > With oxygen as acceptor
Systematic name: 5-hydroxy-1,4-naphthoquinone,water:oxygen oxidoreductase (3-hydroxylating)
Also called: juglone hydroxylase; naphthoquinone hydroxylase; naphthoquinone-hydroxylase

[Reaction]
2 juglone + O2 = 2 3,5-dihydroxy-1,4-naphthoquinone (overall reaction)
(1a) 2 juglone + 2 H2O = 2 naphthalene-1,2,4,8-tetrol
(1b) 2 naphthalene-1,2,4,8-tetrol + O2 = 2 3,5-dihydroxy-1,4-naphthoquinone + 2 H2O

[Reactions in KEGG]
2 Juglone + Oxygen <=> 2 3,5-Dihydroxy-1,4-naphthoquinone (R04327)
Juglone + H2O <=> Naphthalene-1,2,4,8-tetrol (R11495)
2 Naphthalene-1,2,4,8-tetrol + Oxygen <=> 2 3,5-Dihydroxy-1,4-naphthoquinone + 2 H2O (R11496)

[Substrates]
juglone; O2; H2O; naphthalene-1,2,4,8-tetrol

[Products]
3,5-dihydroxy-1,4-naphthoquinone; naphthalene-1,2,4,8-tetrol; H2O

[Comment]
Even though oxygen is consumed, molecular oxygen is not incorporated into the product. Catalysis starts by incorporation of an oxygen atom from a water molecule into the substrate. The naphthalene-1,2,4,8-tetrol intermediate is then oxidized by molecular oxygen, which is reduced to water. Also acts on 1,4-naphthoquinone, naphthazarin and 2-chloro-1,4-naphthoquinone.

[History]
EC 1.17.3.4 created 1989 as EC 1.14.99.27, transferred 2016 to EC 1.17.3.4

[References]
Rettenmaier H and Lingens F. Purification and some properties of two isofunctional juglone hydroxylases from Pseudomonas putida J1. Biol Chem Hoppe Seyler 366:637-46 (1985) PMID:4041238
